Reaction: 2,6,7,4'-Tetrahydroxyisoflavanone <=> 4',6,7-Trihydroxyisoflavone
KEGG reaction R07716

[Equation]
2,6,7,4'-Tetrahydroxyisoflavanone <=> 4',6,7-Trihydroxyisoflavone

[Compounds]
- 4',6,7-Trihydroxyisoflavone (C14314, C15H10O5)
- 2,6,7,4'-Tetrahydroxyisoflavanone (C16233, C15H12O6)

[Substrate-product pairs]
- 4',6,7-Trihydroxyisoflavone / 2,6,7,4'-Tetrahydroxyisoflavanone (RC01632)

[Pathways]
- Isoflavonoid biosynthesis (map00943)
- Biosynthesis of secondary metabolites (map01110)

[Comment]
- unclear reaction
